Organism: Homo sapiens

Regulation collected from pathway and interaction resources:
- Signalling regulators without a cited paper, each activates [this gene product]: MAPK10, MAPK8, MAPK9 [Cui2007, Wang]
- AR (Androgen receptor) regulates transcription of [this gene product] [HTRIdb; PMID 20610535]

Intercellular roles and location: ecm, secreted

Target: APOF
Identifier: Q13790
Protein name: Apolipoprotein F